methylerythritol phosphate pathway I (NONMEVIPP-PWY)

Organism: Pseudomonas aeruginosa PAO1
Source: PAMDB

Proteins
1-deoxy-D-xylulose-5-phosphate synthase (dxs, PA4044); 1-deoxy-D-xylulose 5-phosphate reductoisomerase (dxr, PA3650)

Metabolites
Hydrogen ion; ADP; ATP; Water; NADPH; NADP+; diphosphate; Carbon dioxide; pyruvate; dimethylallyl diphosphate; isopentenyl diphosphate; D-glyceraldehyde 3-phosphate; 4-(Cytidine 5'-diphospho)-2-C-methyl-D-erythritol; 1-deoxy-D-xylulose 5-phosphate; 2-C-methyl-D-erythritol 4-phosphate; 1-Hydroxy-2-methyl-2-(E)-butenyl 4-diphosphate; CMP; 2-Phospho-4-(cytidine 5'-diphospho)-2-C-methyl-D-erythritol; 2-C-Methyl-D-erythritol-2,4-cyclodiphosphate; CTP